16p11.2 distal deletion syndrome
Organism: Homo sapiens. WikiPathways WP4950.
Classified as: chromosome 16p11.2 deletion syndrome; genetic disease; disease pathway

16p11.2 distal deletion syndrome is a rare genetic disorder (copy number variation) caused by a deletion on chromosome 16 in the range 28.74-28.95-Mb. The breakpoints in this pathway are chr16:28,823,196-29,046,783	(GHCh37) from Kendall et al. 2017 https://doi.org/10.1016/j.biopsych.2016.08.014.

Steps of the pathway (the order is not curated; it follows the arrows of the diagram):
1. SLN -| ATP2A1 (PMID 12032137, 12692302)
2. PLN -| ATP2A1 (PMID 12692302)
3. NFATC2IP binds NFATC2
4. NFATC2IP binds TRAF1
5. NFATC2IP binds TRAF2
6. NFATC2IP binds PRMT1
7. PRMT1 stimulates IL4
8. SPNS1 binds sphingolipids
9. sphingolipids is linked to transporter
10. CD19 binds CD81:IFITM1:CR2:CD19/CD21 complex:CD19 complex (PMID 23210908)
11. CD19 binds CD82 (PMID 9804823)
12. CD19 binds VAV2 (PMID 11080163)
13. CD81:IFITM1:CR2:CD19/CD21 complex:CD19 complex stimulates [B cell receptor signaling]
14. VAV2 binds GRB2 (PMID 11606575)
15. ATXN2L is linked to unknown function
16. ATXN2L binds MPL (PMID 11784712)
17. TUFM is linked to function suspected in mitochondria involved in disease syndromes, such as s ensorineural deafness, diabetes, and retinopathy (PMID 9545647)
18. SH2B1 binds GRB2 (PMID 9742218)
19. SH2B1 binds INSR (PMID 9742218)
20. SH2B1 binds JAK2 (PMID 9343427)
21. GRB2 stimulates [Insulin signaling]
22. INSR stimulates [Insulin signaling]
23. JAK2 stimulates [Growth hormone signaling]
24. RABEP2 binds RAB4A (PMID 29425100)
25. RABEP2 binds RABGEF1:RABEP2 complex
26. RABEP2 binds SDCCAG8 (PMID 27224062)
27. RAB4A binds KDR (PMID 29425100)
28. KDR binds [VEGF signaling] (PMID 29425100)
29. RABGEF1:RABEP2 complex binds RAB5A
30. SDCCAG8 stimulates [Hedgehog signaling] (PMID 27224062)
31. SDCCAG8 stimulates [Primary cilium development] (PMID 27224062)
32. ATP => ADP [endoplasmic reticulum] (catalysed by ATP2A1; Rhea 18105)
33. Ca²⁺ -> Ca²⁺ [endoplasmic reticulum] (catalysed by ATP2A1; Rhea 18105)
34. C3 binds CR2 (PMID 23210908)
35. translocation -> translocation

Also drawn, without a connecting line: MIR4517; LAT; hsa-mir-4721 (MIR4721); ATP2A1-AS1

Gene products (34): MIR4721, MIR4517, LAT, TRAF1, VAV2, CD81, CD82, KDR, NFATC2IP, SH2B1, CD19, IFITM1, RAB5A, PRMT1, PLN, GRB2, MPL, ATP2A1, JAK2, RABEP2, ATP2A1-AS1, NFATC2, CR2, ATXN2L, C3, SDCCAG8, RAB4A, RABGEF1, TUFM, SPNS1, SLN, IL4, INSR, TRAF2

Small molecules: sphingolipids, ATP, ADP, Ca²⁺

Linked pathways: B cell receptor signaling; Hedgehog signaling; Growth hormone signaling; Primary cilium development; VEGF signaling; Insulin signaling
Diagram labels: RNA gene; Cytosol; endoplasmatic or sarcoplasmatic reticulum
Notes on components:
- CD81: also known as TAPA-1 or Tspan-28
- IFITM1: also known as CD225
- CR2: also known as CD21
References:
- Wang K et al. (2012) CD19: a biomarker for B cell development, lymphoma diagnosis and therapy. Exp Hematol Oncol. PMID 23210908
- Doody GM et al. (2000) Vav-2 controls NFAT-dependent transcription in B- but not T-lymphocytes. EMBO J. PMID 11080163
- Shah ZH et al. (1998) Chromosomal locations of three human nuclear genes (RPSM12, TUFM, and AFG3L1) specifying putative components of the mitochondrial gene expression apparatus. Genomics. PMID 9545647
- Bourguignon LY et al. (2001) Hyaluronan promotes CD44v3-Vav2 interaction with Grb2-p185(HER2) and induces Rac1 and Ras signaling during ovarian tumor cell migration and growth. J Biol Chem. PMID 11606575
- Kotani K et al. (1998) SH2-Balpha is an insulin-receptor adapter protein and substrate that interacts with the activation loop of the insulin-receptor kinase. Biochem J. PMID 9742218
- Asahi M et al. (2002) Sarcolipin inhibits polymerization of phospholamban to induce superinhibition of sarco(endo)plasmic reticulum Ca2+-ATPases (SERCAs). J Biol Chem. PMID 12032137
- Rui L et al. (1997) Identification of SH2-Bbeta as a substrate of the tyrosine kinase JAK2 involved in growth hormone signaling. Mol Cell Biol. PMID 9343427
- Meunier C et al. (2002) Cloning and characterization of a family of proteins associated with Mpl. J Biol Chem. PMID 11784712
- Horváth G et al. (1998) CD19 is linked to the integrin-associated tetraspans CD9, CD81, and CD82. J Biol Chem. PMID 9804823
- Kofler N et al. (2018) The Rab-effector protein RABEP2 regulates endosomal trafficking to mediate vascular endothelial growth factor receptor-2 (VEGFR2)-dependent signaling. J Biol Chem. PMID 29425100
- Asahi M et al. (2003) Sarcolipin regulates sarco(endo)plasmic reticulum Ca2+-ATPase (SERCA) by binding to transmembrane helices alone or in association with phospholamban. Proc Natl Acad Sci U S A. PMID 12692302
- Airik R et al. (2016) SDCCAG8 Interacts with RAB Effector Proteins RABEP2 and ERC1 and Is Required for Hedgehog Signaling. PLoS One. PMID 27224062